trans-3-cis-9-palmitoleoyl-[acyl-carrier protein] (cpd15571) in ModelSEED biochemistry

formula C27H47N2O8PRS, charge -1, mass 591.0

BiGG t3c9palmeACP

Formed in:
- (R)-3-hydroxy-cis-palm-9-eoyl-[acyl-carrier protein] <=> H2O + trans-3-cis-9-palmitoleoyl-[acyl-carrier protein] (rxn07978, EC 4.2.1.61)
Consumed in:
- NADH + H+ + trans-3-cis-9-palmitoleoyl-[acyl-carrier protein] <=> NAD + Hexadecenoyl-ACP (rxn08394, EC 1.3.1.9)
- NADPH + H+ + trans-3-cis-9-palmitoleoyl-[acyl-carrier protein] <=> NADP + Hexadecenoyl-ACP (rxn08395, EC 1.3.1.10)